Ritanserin (USAN/INN)
KEGG drug D05738
Also called: Tiserton (TN)

[Properties]
Formula: C27H25F2N3OS
Exact mass: 477.1686
Mol weight: 477.57

[Efficacy]
Antimigraine, Antipsychotic, Serotonin receptor antagonist

[Targets]
HTR2A
HTR2C

[Pathways of the targets]
Neuroactive ligand-receptor interaction (hsa04080)
Serotonergic synapse (hsa04726)

[Classification]
Target-based classification of drugs > G Protein-coupled receptors > Rhodopsin family > Serotonin > HTR2A
Target-based classification of drugs > G Protein-coupled receptors > Rhodopsin family > Serotonin > HTR2C

[Cross-references]
CAS: 87051-43-2
PubChem: 47207399
ChEBI: 64195
PDB-CCD: E2J[PDBj]
LigandBox: D05738
NIKKAJI: J23.318H
